arfA
Escherichia coli K-12 MG1655, RegulonDB 14.5

Location: 3438431-3438649, reverse strand
Promoter sequences: the transcription start is the capital letter

Genes in order:
1. arfA (b4550): alternative ribosome-rescue factor A

Transcription units:
- arfA, from promoter arfAp3 (sigma70), start -24 from arfA, sequence gggcgagtggcgttaagagtggttgttgattttttgcactggcaggattacactcgcgccGttaaataaccaactggagtt; ends at a mapped terminator. Strong evidence, PMID 21952205, 21435036.
